A pathway in Homo sapiens.

How the pathway is wired:
- NADH -> NAD + Hydrogen (catalysed by NDUFS7:NDUFA4 (COXFA4):NDUFB4:NDUFS5:B22 (NDUFB9):CI-75Kd (NDUFS1):B9 (NDUFA3):B18 (NDUFB7):NDUFB2:CI-SGDH (NDUFB1):NDUFS6:KFYI (NDUFC1):NDUFV3:ASHI (NDUFB8):NDUFA8:FASN2A (NDUFAB1):B13 (NDUFA5):B17 (NDUFB6):CI-42KD (NDUFA10):NDUFA9:B14.5a (NDUFA7):B14.5b (NDUFC2):AQDQ (NDUFS4):ND4L:NUOMS (COXFA4L2):NDUFB10:GZMB:NDUFS3:NDUFV2:ND5:ND3:NDUFA2:B15 (NDUFB4):NDUFS2:NDUFS8:CI-SGDH (NDUFB5):ND1:B14 (NDUFA6):ND6:NDUFA11:CI-51kD (NDUFV1):ND4:ND2 complex)
- ADP + Hydrogen -> ATP (catalysed by ATP5D (ATP5F1D):ATP5G3 (ATP5MC3):2xATP5G1 (ATP5MC1):ATP6:ATP5O (ATP5PO):ATP5F1 (ATP5PB):ATP5L (ATP5MG):MT-ATP6:MT-ATP8 (MTCO3P12):ATP5G2 (ATP5MC2):ATP5H (ATP5PD):ATP6AP1:ATP5E (ATP5F1E):ATP5I (ATP5ME):ATP5B (ATP5F1B):ATP5S (DMAC2L):ATP5J (ATP5PF):ATP6AP2:ATP5J2 (ATP5MF):ATP5A1 (ATP5F1A) complex)

Members (61): NDUFS7, ATP5F1D, ATP5MC3, COXFA4, NDUFB4, NDUFS5, NDUFB9, NDUFS1, NDUFA3, ATP5MC1, NDUFB7, NDUFB2, NDUFB1, ATP6, NDUFS6, NDUFC1, NDUFV3, NDUFB8, NDUFA8, NDUFAB1, NDUFA5, NDUFB6, NDUFA10, NDUFA9, ATP5PO, NDUFA7, ATP5PB, NDUFC2, ATP5MG, MTCO3P12, NDUFS4, ND4L, COXFA4L2, ATP5MC2, NDUFB10, GZMB, ATP5PD, NDUFS3, NDUFV2, ND5, ND3, NDUFA2, NDUFS2, NDUFS8, ATP6AP1, NDUFB5, ATP5F1E, ATP5ME, ATP5F1B, ND1, DMAC2L, ATP5PF, ATP6AP2, ATP5MF, NDUFA6, ND6, NDUFA11, ATP5F1A, NDUFV1, ND4, ND2

Compounds: NAD, NADH, ADP, ATP, Hydrogen

Pathway name: Oxidative phosphorylation
Homo sapiens pathway, WikiPathways WP623
Classified as: oxidative phosphorylation pathway

Oxidative phosphorylation is the process in which ATP is formed as a result of the transfer of electrons from NADH or FADH2 to O2 by a series of electron carriers. This process, which takes place in mitochondria, is the major source of ATP in aerobic organisms. Source

Proteins on this pathway have targeted assays available via the CPTAC Assay Portal

Diagram labels: Nicotinamide nucleotide transhydrogenase; ATP synthase
Literature for components:
- ADP: PMID 15869601
- ATP: PMID 15490415
References:
- Tager JM et al. (1966) Chemi-osmotic theory of oxidative phosphorylation. Nature. PMID 4381909
- Crane FL (2001) Biochemical functions of coenzyme Q10. J Am Coll Nutr. PMID 11771674
- Porter RK et al. (1995) Mitochondrial proton conductance and H+/O ratio are independent of electron transport rate in isolated hepatocytes. Biochem J. PMID 7654171
- Mitchell P (1979) Keilin's respiratory chain concept and its chemiosmotic consequences. Science. PMID 388618
- Rutkowski B et al. (2004) Disturbances of purine nucleotide metabolism in uremia. Semin Nephrol. PMID 15490415
- Schultz BE et al. (2001) Structures and proton-pumping strategies of mitochondrial respiratory enzymes. Annu Rev Biophys Biomol Struct. PMID 11340051
- Mathews FS (1985) The structure, function and evolution of cytochromes. Prog Biophys Mol Biol. PMID 3881803
- Quinton TM et al. (2005) Lipid rafts are required in Galpha(i) signaling downstream of the P2Y12 receptor during ADP-mediated platelet activation. J Thromb Haemost. PMID 15869601
- Mitchell P et al. (1967) Chemiosmotic hypothesis of oxidative phosphorylation. Nature. PMID 4291593
- Rich PR (2003) The molecular machinery of Keilin's respiratory chain. Biochem Soc Trans. PMID 14641005
- Dimroth P et al. (2000) Crucial role of the membrane potential for ATP synthesis by F(1)F(o) ATP synthases. J Exp Biol. PMID 10600673